CTP biosynthesis via de novo pathway in Streptococcus pyogenes serotype M28 (strain MGAS6180)

Class: Pyrimidine metabolism

Sub-pathway: UDP from UMP (UMPK route)
Step 1 of 1: Uridylate kinase, gene pyrH (M28_Spy0365), UniProt Q48UX7, EC 2.7.4.22
  UMP + ATP = UDP + ADP [RHEA:24400]
  Regulation: Allosterically activated by GTP. Inhibited by UTP.
  Location: Cytoplasm
  Evidence for the pathway: by sequence model

Sub-pathway: CTP from UDP
Step 2 of 2: CTP synthase, gene pyrG (M28_Spy1599), UniProt Q48RF1, EC 6.3.4.2
  UTP + L-glutamine + ATP + H2O = CTP + L-glutamate + ADP + phosphate + 2 H(+) [RHEA:26426]
  L-glutamine + H2O = L-glutamate + NH4(+) [RHEA:15889]
  UTP + NH4(+) + ATP = CTP + ADP + phosphate + 2 H(+) [RHEA:16597]
  Regulation: Allosterically activated by GTP, when glutamine is the substrate; GTP has no effect on the reaction when ammonia is the substrate. The allosteric effector GTP functions by stabilizing the protein conformation that binds the tetrahedral intermediate(s) formed during glutamine hydrolysis. Inhibited by the product CTP, via allosteric rather than competitive inhibition.
  Evidence for the pathway: by sequence model
